CYP1B1-TEK complex
Homo sapiens, CORUM

Wild type TEK and CYP1B1 proteins interact with each other, while the glaucoma-associated allelic combinations of TEK (p.E103D)-CYP1B1 (p.A115P), TEK (p.Q214P)-CYP1B1 (p.E229K), and TEK (p.I148T)-CYP1B1 (p.R368H) exhibit perturbed interaction.

Functions: response to peptide hormone; Tie signaling pathway; regulation of vasculature development
Disease: Rare heterozygous alleles in the angiopoietin receptor-encoding gene TEK and in CYP1B1 are implicated in the development of primary congenital glaucoma. Galucoma-associated TEK mutants diminish the ability of TEK to respond to ligand stimulation and impair complex formation with CYP1B1 protein.
Cell line: HEK293 cells
Purification: anti tag coimmunoprecipitation; pull down
Reference: PMID 28620713

Subunits (2):
- CYP1B1 (cytochrome P450 family 1 subfamily B member 1): Cytochrome P450 1B1
- TEK (TEK receptor tyrosine kinase): Angiopoietin-1 receptor
